MNXR174982: ATP phosphohydrolase (vitamin B12-importing)

Reaction: H(+) (MNXM1) [side 1] + ADP (MNXM40333) [side 1] + Methylcobalamin (MNXM727391) [side 1] + phosphate (MNXM9) [side 1] = ATP (MNXM3) [side 1] + Methylcobalamin (MNXM727391) [side 2] + H2O (WATER) [side 1]
Mass and charge balanced. Transport between compartments.
EC numbers: 3.6.3.33 (Transferred entry: 7.6.2.8)

The same reaction in each source database:
- ModelSEED rxn18675 (ATP phosphohydrolase (vitamin B12-importing); 3.6.3.33-RXN.ce.metaexp.CPD-9037_CPD-9037; vitamin B12-transporting ATPase): H2O [inside] + ATP [inside] + Methylcobalamin [outside] = ADP [inside] + Phosphate [inside] + H+ [inside] + Methylcobalamin [inside]
